Reaction: Dimethylallyl diphosphate + (6aS,11aS)-3,6a,9-Trihydroxypterocarpan <-> Diphosphate + 4-Dimethylallyl-(6aS,11aS)-3,6a,9-trihydroxypterocarpan (SABIO-RK)
Pathways: Biosynthesis of secondary metabolites; Isoflavonoid biosynthesis
KEGG Reaction: R07272